Paper: PMC3388552
Pathway figure: Possible reaction pathway with a catalytic amount of DDQ
